Reaction: nitrite + NAD(+) + 4-methylcatechol = NADH + 3-nitrotoluene + O2
Mass and charge balanced.
Compounds:
- nitrite (MNXM107; chebi:16301), NO2, charge -1, SMILES O=N[O-]
- NAD(+) (MNXM8; chebi:57540), C21H26N7O14P2, charge -1, SMILES NC(=O)C1=CC=C[N+]([C@@H]2O[C@H](COP(=O)([O-])OP(=O)([O-])OC[C@H]3O[C@@H](N4C=NC5=C4N=CN=C5N)[C@H](O)[C@@H]3O)[C@@H](O)[C@H]2O)=C1
- 4-methylcatechol (MNXM961; chebi:17254), C7H8O2, charge 0, SMILES CC1=CC(O)=C(O)C=C1
- NADH (MNXM10; chebi:57945), C21H27N7O14P2, charge -2, SMILES NC(=O)C1=CN([C@@H]2O[C@H](COP(=O)([O-])OP(=O)([O-])OC[C@H]3O[C@@H](N4C=NC5=C4N=CN=C5N)[C@H](O)[C@@H]3O)[C@@H](O)[C@H]2O)C=CC1
- 3-nitrotoluene (MNXM14596; chebi:39931), C7H7NO2, charge 0, SMILES CC1=CC([N+](=O)[O-])=CC=C1
- O2 (MNXM735438; chebi:15379), O2, charge 0, SMILES O=O

The same reaction in each source database:
- MetaCyc: 3-nitrotoluene + dioxygen + NADH => 4-methylcatechol + nitrite + NAD+
- Rhea: 3-nitrotoluene + NADH + O2 = 4-methylcatechol + nitrite + NAD(+)
- ModelSEED: NADH + O2 + H+ + 3-Nitrotoluene = NAD + Nitrite + 4-Methylcatechol

Names: RXN-8814.c; nitroarene dioxygenase
EC numbers: 1.14.12.23 (nitroarene dioxygenase)
Source identifiers: MetaCyc RXN-8814, Rhea 57772, ModelSEED rxn25168
MetaNetX MNXR122496
